ATAD2B: pathway-derived functional interactions
Reactome functional interaction network. Organism: Homo sapiens.

- ATAD2B is acted on by [expression control] SPI1.